Category: Mediator complex
Organism: Homo sapiens
Source: HGNC, mainclass

Members (33):
- CCNC, CDK19, CDK8, MED1, MED10, MED11, MED12, MED12L, MED13, MED13L, MED14, MED15, MED16, MED17, MED18, MED19, MED20, MED21, MED22, MED23, MED24, MED25, MED26, MED27, MED28, MED29, MED30, MED31, MED4, MED6, MED7, MED8, MED9